COX7A2 (Homo sapiens): relations recorded in Comparative Toxicogenomics Database
This database curates links between chemicals and genes. Its gene-to-gene pairs are inferred by rule, often only because both genes are linked to the same chemical, so the cited papers may not show a direct effect.

COX7A2 has its expression controlled by FGF2 [PMID 37664457]; PON1 [PMID 21673326].
COX7A2 has its state changed by AQP7 [PMID 11972053, 32406909]; AQP9 [PMID 11972053, 19341753, 32406909]; AS3MT [PMID 28537708, 32406909]; CTSL [PMID 23968587, 32406909]; GSTO1 [PMID 16930657, 32406909]; PNP [PMID 12928150, 19248796, 32406909]; SLCO1B1 [PMID 16479312, 32406909].
COX7A2 is affected by Bisphenol B [PMID 34186270]; CD437 [PMID 12958071]; Delta(9)-tetrahydrocannabinol [PMID 29691375]; Selenium [PMID 19244175]; aflatoxin B1 [PMID 27153756]; all-trans-retinoic acid [PMID 17218384]; arsenite(3-) [PMID 32406909]; atrazine [PMID 22378314]; benzo[a]pyrene [PMID 27901495]; bisphenol A [PMID 34186270]; chloropicrin [PMID 26352163]; cyclophosphamide [PMID 17403535]; cyclosporin A [PMID 25562108]; dicrotophos [PMID 28302478]; doxorubicin [PMID 29803840]; isotretinoin [PMID 20436886]; ivermectin [PMID 32959892]; lipopolysaccharide [PMID 31059760]; paracetamol [PMID 25704631, 29067470, 31059760]; perfluorooctanoic acid [PMID 26879310]; rotenone [PMID 18191903]; sodium arsenite [PMID 28595984, 34032870]; sunitinib [PMID 31533062]; tris(2-butoxyethyl) phosphate [PMID 29024780]; valproic acid [PMID 25979313].
COX7A2 is affected by zidovudine [PMID 16894629].
COX7A2 is in a complex with G3BP1.